Organism: Micrococcus luteus (strain ATCC 4698 / DSM 20030 / JCM 1464 / CCM 169 / CCUG 5858 / IAM 1056 / NBRC 3333 / NCIMB 9278 / NCTC 2665 / VKM Ac-2230) (Micrococcus lysodeikticus)

Sub-pathway: beta-alanine from L-aspartate
Step 1 of 1: Aspartate 1-decarboxylase, gene panD (Mlut_20270), UniProt C5C713, EC 4.1.1.11
  L-aspartate + H(+) = beta-alanine + CO2 [RHEA:19497]
  Cofactors: pyruvate
  Location: Cytoplasm
  Evidence for the pathway: by sequence model

Pathway: (R)-pantothenate biosynthesis (cofactor biosynthesis) in Micrococcus luteus (strain ATCC 4698 / DSM 20030 / JCM 1464 / CCM 169 / CCUG 5858 / IAM 1056 / NBRC 3333 / NCIMB 9278 / NCTC 2665 / VKM Ac-2230) (Micrococcus lysodeikticus).
